# KEGG Modules (part 1 of 2)
KEGG BRITE hierarchy ko00002

## Pathway modules
Carbohydrate metabolism
  Central carbohydrate metabolism
    M00001 Glycolysis (Embden-Meyerhof pathway), glucose => pyruvate [PATH:map00010 map01200 map01100]
    M00002 Glycolysis, core module involving three-carbon compounds [PATH:map00010 map01200 map01230 map01100]
    M00003 Gluconeogenesis, oxaloacetate => fructose-6P [PATH:map00010 map00020 map01100]
    M00307 Pyruvate oxidation, pyruvate => acetyl-CoA [PATH:map00010 map00020 map00620 map00785 map01200 map01210 map01100]
    M00009 Citrate cycle (TCA cycle, Krebs cycle) [PATH:map00020 map01200 map01100]
    M00010 Citrate cycle, first carbon oxidation, oxaloacetate => 2-oxoglutarate [PATH:map00020 map01200 map01210 map01230 map01100]
    M00011 Citrate cycle, second carbon oxidation, 2-oxoglutarate => oxaloacetate [PATH:map00020 map01200 map01210 map01100]
    M00004 Pentose phosphate pathway (Pentose phosphate cycle) [PATH:map00030 map01200 map01100 map01120]
    M00006 Pentose phosphate pathway, oxidative phase, glucose-6P => ribulose-5P [PATH:map00030 map01200 map01100 map01120]
    M00007 Pentose phosphate pathway, non-oxidative phase, fructose-6P => ribose-5P [PATH:map00030 map01200 map01230 map01100 map01120]
    M00580 Pentose phosphate pathway, archaea, fructose-6P => ribose-5P [PATH:map00030 map01200 map01230 map01100 map01120]
    M00005 PRPP biosynthesis, ribose-5P => PRPP [PATH:map00030 map00230 map01200 map01230 map01100]
    M00008 Entner-Doudoroff pathway, glucose-6P => glyceraldehyde-3P + pyruvate [PATH:map00030 map01200 map01100 map01120]
    M00308 Semi-phosphorylative Entner-Doudoroff pathway, gluconate => glycerate-3P [PATH:map00030 map01200 map01100 map01120]
    M00633 Semi-phosphorylative Entner-Doudoroff pathway, gluconate/galactonate => glycerate-3P [PATH:map00030 map00052 map01200 map01100]
    M00309 Non-phosphorylative Entner-Doudoroff pathway, gluconate/galactonate => glycerate [PATH:map00030 map00052 map01200 map01100 map01120]
  Other carbohydrate metabolism
    M00014 Glucuronate pathway (uronate pathway) [PATH:map00040 map01100]
    M00630 Galacturonate degradation, fungi, galacturonate => glycerol [PATH:map00040 map01100 map01120]
    M00631 Galacturonate degradation, bacteria, galacturonate => pyruvate + glyceraldehyde-3P [PATH:map00040 map00030 map01100 map01120]
    M00061 Glucuronate degradation, glucuronate => pyruvate + glyceraldehyde-3P [PATH:map00040 map00030 map01100]
    M00081 Pectin degradation [PATH:map00040 map01100]
    M00632 Galactose degradation, Leloir pathway, galactose => alpha-D-glucose-1P [PATH:map00052 map01100]
    M00552 Galactonate degradation, De Ley-Doudoroff pathway, galactonate => glycerate-3P [PATH:map00052 map01100]
    M00129 Ascorbate biosynthesis, animals, glucose-1P => ascorbate [PATH:map00040 map00053 map01240 map01100]
    M00114 Ascorbate biosynthesis, plants, fructose-6P => ascorbate [PATH:map00051 map00053 map01240 map01100 map01110]
    M00550 Ascorbate degradation, ascorbate => D-xylulose-5P [PATH:map00053 map01100 map01120]
    M00854 Glycogen biosynthesis, glucose-1P => glycogen/starch [PATH:map00500 map01100]
    M00855 Glycogen degradation, glycogen => glucose-6P [PATH:map00500 map01100]
    M00565 Trehalose biosynthesis, D-glucose-1P => trehalose [PATH:map00500 map01100 map01110]
    M00012 Glyoxylate cycle [PATH:map00630 map01200 map01100 map01110]
    M00373 Ethylmalonyl pathway [PATH:map00630 map01200 map01100 map01120]
    M00740 Methylaspartate cycle [PATH:map00020 map00250 map00630 map01200 map01100 map01120]
    M00532 Photorespiration [PATH:map00630 map01200 map01100 map01110]
    M00013 Malonate semialdehyde pathway, propanoyl-CoA => acetyl-CoA [PATH:map00410 map00640 map01200 map01100]
    M00741 Propanoyl-CoA metabolism, propanoyl-CoA => succinyl-CoA [PATH:map00280 map00630 map00640 map01200 map01100]
    M00982 Methylcitrate cycle [PATH:map00640 map00020 map01200 map01100 map01120]
    M00968 Pentose bisphosphate pathway (nucleoside degradation), archaea, nucleoside/NMP => 3-PGA/glycerone phosphate [PATH:map00030 map00230 map00240 map00630 map01100]
    M00130 Inositol phosphate metabolism, PI=> PIP2 => Ins(1,4,5)P3 => Ins(1,3,4,5)P4 [PATH:map00562 map01100]
    M00131 Inositol phosphate metabolism, Ins(1,3,4,5)P4 => Ins(1,3,4)P3 => myo-inositol [PATH:map00562 map01100]
    M00132 Inositol phosphate metabolism, Ins(1,3,4)P3 => phytate [PATH:map00562 map01100]
    M01049 Sulfoquinovose degradation, sulfoglycolytic Embden-Meyerhof pathway, beta-sulfoquinovose => (S)-DHPS [PATH:map00566 map01100]
    M01050 Sulfoquinovose degradation, sulfoglycolytic Entner-Doudoroff pathway, sulfoquinovose => (S)-3-sulfolactate [PATH:map00566 map01100]
    M01051 Sulfoquinovose degradation, sulfoquinovose => glucose [PATH:map00566 map01100]
    M01052 Sulfoquinovose degradation, beta-sulfoquinovose => isethionate [PATH:map00566 map01100]
Energy metabolism
  Carbon fixation
    M00165 Reductive pentose phosphate cycle (Calvin cycle) [PATH:map00710 map01200 map01100 map01120]
    M00168 CAM (Crassulacean acid metabolism), dark [PATH:map00620 map00710 map01200 map01100 map01120]
    M00169 CAM (Crassulacean acid metabolism), light [PATH:map00620 map00710 map01200 map01100 map01120]
    M00172 C4-dicarboxylic acid cycle, NADP - malic enzyme type [PATH:map00620 map00710 map01200 map01100 map01120]
    M00171 C4-dicarboxylic acid cycle, NAD - malic enzyme type [PATH:map00710 map01200 map01100 map01120]
    M00170 C4-dicarboxylic acid cycle, phosphoenolpyruvate carboxykinase type [PATH:map00710 map01200 map01100 map01120]
    M00173 Reductive citrate cycle (Arnon-Buchanan cycle) [PATH:map00720 map01200 map01100 map01120]
    M00376 3-Hydroxypropionate bi-cycle [PATH:map00720 map01200 map01100 map01120]
    M00375 Hydroxypropionate-hydroxybutylate cycle [PATH:map00720 map01200 map01100 map01120]
    M00374 Dicarboxylate-hydroxybutyrate cycle [PATH:map00720 map01200 map01100 map01120]
    M00377 Reductive acetyl-CoA pathway (Wood-Ljungdahl pathway) [PATH:map00720 map01200 map01100 map01120]
    M00579 Phosphate acetyltransferase-acetate kinase pathway, acetyl-CoA => acetate [PATH:map00430 map00620 map00720 map01200 map01100 map01120]
    M00620 Incomplete reductive citrate cycle, acetyl-CoA => oxoglutarate [PATH:map00720 map01200 map01100 map01120]
  Methane metabolism
    M00567 Methanogenesis, CO2 => methane [PATH:map00680 map01200 map01100 map01120]
    M00357 Methanogenesis, acetate => methane [PATH:map00680 map01200 map01100 map01120]
    M00356 Methanogenesis, methanol => methane [PATH:map00680 map01200 map01100 map01120]
    M00563 Methanogenesis, methylamine/dimethylamine/trimethylamine => methane [PATH:map00680 map01200 map01100 map01120]
    M00358 Coenzyme M biosynthesis [PATH:map00680 map01240 map01100 map01120]
    M00608 2-Oxocarboxylic acid chain extension, 2-oxoglutarate => 2-oxoadipate => 2-oxopimelate => 2-oxosuberate [PATH:map00300 map00680 map01210 map01230 map01240 map01100 map01120]
    M00174 Methane oxidation, methanotroph, methane => formaldehyde [PATH:map00680 map01200 map01220 map01100 map01120]
    M00346 Formaldehyde assimilation, serine pathway [PATH:map00680 map01200 map01100 map01120]
    M00345 Formaldehyde assimilation, ribulose monophosphate pathway [PATH:map00030 map00680 map01200 map01230 map01100 map01120]
    M00344 Formaldehyde assimilation, xylulose monophosphate pathway [PATH:map00680 map01200 map01100 map01120]
    M00378 F420 biosynthesis, archaea [PATH:map00680 map01240 map01100 map01120]
    M00935 Methanofuran biosynthesis [PATH:map00680 map01240 map01100]
    M00422 Acetyl-CoA pathway, CO2 => acetyl-CoA [PATH:map00680 map01200 map01100 map01120]
  Nitrogen metabolism
    M00175 Nitrogen fixation, nitrogen => ammonia [PATH:map00910 map01310 map01100 map01120]
    M00531 Assimilatory nitrate reduction, nitrate => ammonia [PATH:map00910 map01310 map01100 map01120]
    M00530 Dissimilatory nitrate reduction, nitrate => ammonia [PATH:map00910 map01310 map01100 map01120]
    M00529 Denitrification, nitrate => nitrogen [PATH:map00910 map01310 map01100 map01120]
    M00528 Nitrification, ammonia => nitrite [PATH:map00910 map01310 map01100 map01120]
    M00804 Complete nitrification, comammox, ammonia => nitrite => nitrate [PATH:map00910 map01310 map01100 map01120]
    M00973 Anammox, nitrite + ammonia => nitrogen [PATH:map00910 map01310 map01100 map01120]
  Sulfur metabolism
    M00987 Assimilatory sulfate reduction, plants, sulfate => H2S [PATH:map00920 map01320 map01100]
    M00176 Assimilatory sulfate reduction, sulfate => H2S [PATH:map00920 map01320 map01100 map01120]
    M00596 Dissimilatory sulfate reduction, sulfate => H2S [PATH:map00920 map01320 map01100 map01120]
    M00595 Sulfur oxidation, SOX system, thiosulfate => sulfate [PATH:map00920 map01320 map01100 map01120]
    M00984 Sulfur oxidation, tetrathionate intermediate (S4I) pathway, thiosulfate => sulfur + sulfate + thiosulfate [PATH:map00920 map01320 map01100 map01120]
    M00986 Sulfur reduction, sulfur => sulfide [PATH:map00920 map01320 map01100 map01120]
    M00985 Sulfide oxidation, sulfide => sulfur [PATH:map00920 map01320 map01100 map01120]
    M00990 Dimethylsulfoniopropionate (DMSP) degradation, demethylation pathway, DMSP => methanethiol [PATH:map00920 map01100 map01120]
    M00991 Dimethylsulfoniopropionate (DMSP) degradation, cleavage pathway, DMSP => acetyl-CoA [PATH:map00920 map00640 map01320 map01100 map01120]
    M00992 Dimethylsulfoniopropionate (DMSP) degradation, cleavage pathway, DMSP => acrylate => acetyl-CoA [PATH:map00920 map00640 map01320 map01100 map01120]
    M00993 Dimethylsulfoniopropionate (DMSP) degradation, cleavage pathway, DMSP => propionyl-CoA [PATH:map00920 map00640 map01320 map01100 map01120]
  Photosynthesis
    M00161 Photosystem II [PATH:map00195 map01100]
    M00163 Photosystem I [PATH:map00195 map01100]
    M00597 Anoxygenic photosystem II
    M00598 Anoxygenic photosystem I
  ATP synthesis
    M00144 NADH:quinone oxidoreductase, prokaryotes [PATH:map00190 map01100]
    M00145 NAD(P)H:quinone oxidoreductase, chloroplasts and cyanobacteria [PATH:map00190 map01100]
    M00142 NADH:ubiquinone oxidoreductase, mitochondria [PATH:map00190 map01100]
    M00143 NADH dehydrogenase (ubiquinone) Fe-S protein/flavoprotein complex, mitochondria [PATH:map00190 map01100]
    M00146 NADH dehydrogenase (ubiquinone) 1 alpha subcomplex [PATH:map00190 map01100]
    M00147 NADH dehydrogenase (ubiquinone) 1 beta subcomplex [PATH:map00190 map01100]
    M00149 Succinate dehydrogenase, prokaryotes [PATH:map00190 map01100]
    M00150 Fumarate reductase, prokaryotes [PATH:map00190 map01100]
    M00148 Succinate dehydrogenase (ubiquinone) [PATH:map00190 map01100]
    M00162 Cytochrome b6f complex [PATH:map00195 map01100]
    M00151 Cytochrome bc1 complex respiratory unit [PATH:map00190 map01100]
    M00152 Cytochrome bc1 complex [PATH:map00190 map01100]
    M00154 Cytochrome c oxidase [PATH:map00190 map01100]
    M00155 Cytochrome c oxidase, prokaryotes [PATH:map00190 map01100]
    M00153 Cytochrome bd ubiquinol oxidase [PATH:map00190 map01100]
    M00417 Cytochrome o ubiquinol oxidase [PATH:map00190 map01100]
    M00416 Cytochrome aa3-600 menaquinol oxidase [PATH:map00190 map01100]
    M00156 Cytochrome c oxidase, cbb3-type [PATH:map00190 map01100]
    M00157 F-type ATPase, prokaryotes and chloroplasts [PATH:map00190 map00195 map01100]
    M00158 F-type ATPase, eukaryotes [PATH:map00190 map01100]
    M00159 V/A-type ATPase, prokaryotes [PATH:map00190 map01100]
    M00160 V-type ATPase, eukaryotes [PATH:map00190 map01100]
Lipid metabolism
  Fatty acid metabolism
    M00082 Fatty acid biosynthesis, initiation [PATH:map00061 map01212 map01100]
    M00083 Fatty acid biosynthesis, elongation [PATH:map00061 map01212 map01100]
    M00873 Fatty acid biosynthesis in mitochondria, animals [PATH:map00061 map01212 map01100]
    M00874 Fatty acid biosynthesis in mitochondria, fungi [PATH:map00061 map01212 map01100]
    M00085 Fatty acid elongation in mitochondria [PATH:map00062 map01212 map01100]
    M00415 Fatty acid elongation in endoplasmic reticulum [PATH:map00062 map01040 map01212 map01100]
    M00086 beta-Oxidation, acyl-CoA synthesis [PATH:map00061 map00071 map01212 map01100]
    M00087 beta-Oxidation [PATH:map00071 map01212 map01100]
    M00861 beta-Oxidation, peroxisome, VLCFA [PATH:map01040 map01212 map01100]
    M00885 Meromycolic acid biosynthesis, initiation and elongation FAS II (KasA) [PATH:map00074 map01100]
    M00886 Meromycolic acid biosynthesis, initiation and elongation FAS II (KasA and KasB) [PATH:map00074 map01100]
    M00887 Mycolic acid biosynthesis, meromycolic acid + alpha-carboxyacyl-CoA + trehalose => TMM => TDM/mAGP/GMM [PATH:map00074 map01100]
  Sterol biosynthesis
    M00101 Cholesterol biosynthesis, FPP => cholesterol [PATH:map00100 map01100]
    M00102 Ergocalciferol biosynthesis, FPP => ergosterol/ergocalciferol [PATH:map00100 map01100 map01110]
    M00917 Phytosterol biosynthesis, squalene 2,3-epoxide => campesterol/sitosterol [PATH:map00100 map01100 map01110]
    M00103 Cholecalciferol biosynthesis [PATH:map00100 map01100]
    M00104 Bile acid biosynthesis, cholesterol => cholate/chenodeoxycholate [PATH:map00120 map01100]
    M00106 Conjugated bile acid biosynthesis, cholate => taurocholate/glycocholate [PATH:map00120 map01100]
    M00862 beta-Oxidation, peroxisome, tri/dihydroxycholestanoyl-CoA => choloyl/chenodeoxycholoyl-CoA [PATH:map00120 map01100]
    M00107 Steroid hormone biosynthesis, cholesterol => pregnenolone => progesterone [PATH:map00140 map01100]
    M00108 C21-Steroid hormone biosynthesis, progesterone => corticosterone/aldosterone [PATH:map00140 map01100]
    M00109 C21-Steroid hormone biosynthesis, progesterone => cortisol/cortisone [PATH:map00140 map01100]
    M00110 C19/C18-Steroid hormone biosynthesis, pregnenolone => androstenedione => estrone [PATH:map00140 map01100]
    M00976 C19-Steroid hormone biosynthesis, pregnenolone => testosterone => dihydrotestosterone [PATH:map00140 map01100]
    M00977 C19-Steroid hormone biosynthesis (androgen backdoor pathway), pregnenolone => androsterone => dihydrotestosterone [PATH:map00140 map01100]
  Lipid metabolism
    M00088 Ketone body biosynthesis, acetyl-CoA => acetoacetate/3-hydroxybutyrate/acetone [PATH:map00650 map01100]
    M00089 Triacylglycerol biosynthesis [PATH:map00561 map01100]
    M00098 Acylglycerol degradation [PATH:map00561 map01100]
    M01048 Sulfoquinovosyldiacylglycerol (SQDG) biosynthesis, glucose-1P => SQDG [PATH:map00561 map00566 map01100]
    M00090 Phosphatidylcholine (PC) biosynthesis, choline => PC [PATH:map00564 map01100]
    M00091 Phosphatidylcholine (PC) biosynthesis, PE => PC [PATH:map00564 map01100]
    M00092 Phosphatidylethanolamine (PE) biosynthesis, ethanolamine => PE [PATH:map00564 map01100]
    M00093 Phosphatidylethanolamine (PE) biosynthesis, PA => PS => PE [PATH:map00564 map01100]
    M00094 Ceramide biosynthesis [PATH:map00600 map01100]
    M00066 Lactosylceramide biosynthesis [PATH:map00600 map01100]
    M00067 Sulfoglycolipids biosynthesis, ceramide/1-alkyl-2-acylglycerol => sulfatide/seminolipid [PATH:map00600 map00565 map01100]
    M00099 Sphingosine biosynthesis [PATH:map00600 map01100]
    M00100 Sphingosine degradation [PATH:map00600 map01100]
    M00113 Jasmonic acid biosynthesis [PATH:map00592 map01100 map01110]
Nucleotide metabolism
  Purine metabolism
    M00048 De novo purine biosynthesis, PRPP + glutamine => IMP [PATH:map00230 map01100]
    M00049 Adenine ribonucleotide biosynthesis, IMP => ADP,ATP [PATH:map00230 map01232 map01240 map01100]
    M00050 Guanine ribonucleotide biosynthesis, IMP => GDP,GTP [PATH:map00230 map01232 map01100]
    M00053 Deoxyribonucleotide biosynthesis, ADP/GDP/CDP/UDP => dATP/dGTP/dCTP/dUTP [PATH:map00230 map00240 map01232 map01100]
    M00958 Adenine ribonucleotide degradation, AMP => Urate [PATH:map00230 map01232 map01100]
    M00959 Guanine ribonucleotide degradation, GMP => Urate [PATH:map00230 map01232 map01100]
    M00546 Purine degradation, xanthine => urea [PATH:map00230 map01100]
  Pyrimidine metabolism
    M00051 De novo pyrimidine biosynthesis, glutamine (+ PRPP) => UMP [PATH:map00240 map01240 map01100]
    M00052 Pyrimidine ribonucleotide biosynthesis, UMP => UDP/UTP,CDP/CTP [PATH:map00240 map01232 map01240 map01100]
    M00938 Pyrimidine deoxyribonucleotide biosynthesis, UDP => dTTP [PATH:map00240 map01232 map01100]
    M00046 Pyrimidine degradation, uracil => beta-alanine, thymine => 3-aminoisobutanoate [PATH:map00240 map00410 map00770 map01100]
    M00939 Pyrimidine degradation, uracil => 3-hydroxypropanoate [PATH:map00240 map01100]
Amino acid metabolism
  Serine and threonine metabolism
    M00020 Serine biosynthesis, glycerate-3P => serine [PATH:map00260 map00680 map01200 map01230 map01100]
    M00018 Threonine biosynthesis, aspartate => homoserine => threonine [PATH:map00260 map01230 map01100 map01110]
    M00621 Glycine cleavage system [PATH:map00260 map00630 map00670 map00785 map01200 map01100]
    M00555 Betaine biosynthesis, choline => betaine [PATH:map00260 map00670 map01100]
    M00974 Betaine metabolism, animals, betaine => glycine [PATH:map00260 map00670 map01100]
    M00975 Betaine degradation, bacteria, betaine => pyruvate [PATH:map00260 map01100]
    M00033 Ectoine biosynthesis, aspartate => ectoine [PATH:map00260 map01210 map01230 map01100 map01120]
    M00919 Ectoine degradation, ectoine => aspartate [PATH:map00260 map01100 map01120]
  Cysteine and methionine metabolism
    M00021 Cysteine biosynthesis, serine => cysteine [PATH:map00270 map00920 map01320 map01200 map01230 map01100 map01110]
    M00338 Cysteine biosynthesis, homocysteine + serine => cysteine [PATH:map00260 map00270 map00670 map01230 map01100]
    M00609 Cysteine biosynthesis, methionine => cysteine [PATH:map00270 map01230 map01100]
    M00017 Methionine biosynthesis, aspartate => homoserine => methionine [PATH:map00270 map01230 map01100]
    M00034 Methionine salvage pathway [PATH:map00270 map01100]
    M00035 Methionine degradation [PATH:map00270 map00670 map01100]
    M00368 Ethylene biosynthesis, methionine => ethylene [PATH:map00270 map01100 map01110]
  Branched-chain amino acid metabolism
    M00019 Valine/isoleucine biosynthesis, pyruvate => valine / 2-oxobutanoate => isoleucine [PATH:map00290 map00770 map01210 map01230 map01100 map01110]
    M00535 Isoleucine biosynthesis, pyruvate => 2-oxobutanoate [PATH:map00290 map00660 map01210 map01230 map01100]
    M00570 Isoleucine biosynthesis, threonine => 2-oxobutanoate => isoleucine [PATH:map00290 map01230 map01100]
    M00432 Leucine biosynthesis, 2-oxoisovalerate => 2-oxoisocaproate [PATH:map00290 map01210 map01230 map01100 map01110]
    M00036 Leucine degradation, leucine => acetoacetate + acetyl-CoA [PATH:map00280 map01100]
  Lysine metabolism
    M00016 Lysine biosynthesis, succinyl-DAP pathway, aspartate => lysine [PATH:map00300 map01230 map01100]
    M00525 Lysine biosynthesis, acetyl-DAP pathway, aspartate => lysine [PATH:map00300 map01230 map01100]
    M00526 Lysine biosynthesis, DAP dehydrogenase pathway, aspartate => lysine [PATH:map00300 map01230 map01100]
    M00527 Lysine biosynthesis, DAP aminotransferase pathway, aspartate => lysine [PATH:map00300 map01230 map01100 map01110]
    M00030 Lysine biosynthesis, AAA pathway, 2-oxoglutarate => 2-aminoadipate => lysine [PATH:map00300 map01230 map01100]
    M00433 Lysine biosynthesis, 2-oxoglutarate => 2-oxoadipate [PATH:map00300 map01210 map01230 map01100]
    M00031 Lysine biosynthesis, mediated by LysW, 2-aminoadipate => lysine [PATH:map00300 map01210 map01230 map01100]
    M00032 Lysine degradation, lysine => saccharopine => acetoacetyl-CoA [PATH:map00310 map01210 map01100]
    M00956 Lysine degradation, bacteria, L-lysine => succinate [PATH:map00310 map01100 map01120]
    M00957 Lysine degradation, bacteria, L-lysine => glutarate => succinate/acetyl-CoA [PATH:map00310 map01100 map01120]
    M00960 Lysine degradation, bacteria, L-lysine => D-lysine => succinate [PATH:map00310 map01100 map01120]
  Arginine and proline metabolism
    M00028 Ornithine biosynthesis, glutamate => ornithine [PATH:map00220 map01210 map01230 map01100]
    M00763 Ornithine biosynthesis, mediated by LysW, glutamate => ornithine [PATH:map00220 map01210 map01230 map01100]
    M00844 Arginine biosynthesis, ornithine => arginine [PATH:map00220 map01230 map01100]
    M00845 Arginine biosynthesis, glutamate => acetylcitrulline => arginine [PATH:map00220 map01230 map01100]
    M00029 Urea cycle [PATH:map00220 map01230 map01100]
    M00978 Ornithine-ammonia cycle [PATH:map00220 map01100 map01110]
    M00015 Proline biosynthesis, glutamate => proline [PATH:map00330 map01230 map01100]
    M00970 Proline degradation, proline => glutamate [PATH:map00330 map01100]
    M00972 Proline metabolism [PATH:map00330 map01100]
    M00047 Creatine pathway [PATH:map00330 map00260 map01100]
    M00879 Arginine succinyltransferase pathway, arginine => glutamate [PATH:map00330 map01100]
  Polyamine biosynthesis
    M00133 Polyamine biosynthesis, arginine => agmatine => putrescine => spermidine [PATH:map00330 map01100]
    M00134 Polyamine biosynthesis, arginine => ornithine => putrescine [PATH:map00330 map01100]
    M00135 GABA biosynthesis, eukaryotes, putrescine => GABA [PATH:map00330 map01100]
    M00136 GABA biosynthesis, prokaryotes, putrescine => GABA [PATH:map00330 map01100]
  Histidine metabolism
    M00026 Histidine biosynthesis, PRPP => histidine [PATH:map00340 map01230 map01100 map01110]
    M00045 Histidine degradation, histidine => N-formiminoglutamate => glutamate [PATH:map00340 map01100]
    M01061 Ergothioneine biosynthesis, fungi, histidine => ergothioneine [PATH:map00340]
    M01062 Ergothioneine biosynthesis, bacteria, histidine => ergothioneine [PATH:map00340]
    M01063 Ergothioneine anaerobic biosynthesis, histidine => ergothioneine [PATH:map00340]
  Aromatic amino acid metabolism
    M00022 Shikimate pathway, phosphoenolpyruvate + erythrose-4P => chorismate [PATH:map00400 map01230 map01100 map01110]
    M00023 Tryptophan biosynthesis, chorismate => tryptophan [PATH:map00400 map01230 map01100 map01110]
    M00024 Phenylalanine biosynthesis, chorismate => phenylpyruvate => phenylalanine [PATH:map00400 map01230 map01100 map01110]
    M00910 Phenylalanine biosynthesis, chorismate => arogenate => phenylalanine [PATH:map00400 map01230 map01100 map01110]
    M00025 Tyrosine biosynthesis, chorismate => HPP => tyrosine [PATH:map00400 map01230 map01100]
    M00040 Tyrosine biosynthesis, chorismate => arogenate => tyrosine [PATH:map00400 map01230 map01100 map01110]
    M00042 Catecholamine biosynthesis, tyrosine => dopamine => noradrenaline => adrenaline [PATH:map00350 map01100]
    M00043 Thyroid hormone biosynthesis, tyrosine => triiodothyronine/thyroxine [PATH:map00350 map01100]
    M00044 Tyrosine degradation, tyrosine => homogentisate [PATH:map00350 map01100]
    M00533 Homoprotocatechuate degradation, homoprotocatechuate => 2-oxohept-3-enedioate [PATH:map00350 map01220 map01100 map01120]
    M00037 Melatonin biosynthesis, animals, tryptophan => serotonin => melatonin [PATH:map00380 map01100]
    M00936 Melatonin biosynthesis, plants, tryptophan => serotonin => melatonin [PATH:map00380 map01100 map01110]
    M00038 Tryptophan metabolism, tryptophan => kynurenine => 2-aminomuconate [PATH:map00380 map01100]
  Other amino acid metabolism
    M00027 GABA (gamma-Aminobutyrate) shunt [PATH:map00250 map00650 map01100]
    M00369 Cyanogenic glycoside biosynthesis, tyrosine => dhurrin [PATH:map00460 map01100 map01110]
    M00118 Glutathione biosynthesis, glutamate => glutathione [PATH:map00480 map01240 map01100]
    M00947 D-Arginine racemization, D-arginine => L-arginine [PATH:map00470 map01100]
    M00948 Hydroxyproline degradation, trans-4-hydroxy-L-proline => 2-oxoglutarate [PATH:map00470 map01100]
    M00949 Staphylopine biosynthesis, L-histidine => staphylopine [PATH:map00470 map01100]
Glycan metabolism
  Nucleotide sugar biosynthesis
    M00892 UDP-GlcNAc biosynthesis, eukaryotes, Fru-6P => UDP-GlcNAc [PATH:map00520 map01250 map01100]
    M00909 UDP-GlcNAc biosynthesis, prokaryotes, Fru-6P => UDP-GlcNAc [PATH:map00520 map01250 map01100]
    M01003 UDP-GlcNAc biosynthesis, GlcNAc => UDP-GlcNAc [PATH:map00520 map01250 map01100]
    M01002 UDP-GalNAc biosynthesis, Fru-6P => UDP-GalNAc [PATH:map00520 map01250 map01100]
    M00996 UDP-MurNAc biosynthesis, anhMurNAc => UDP-MurNAc [PATH:map00520 map01250 map01100]
    M00995 UDP-MurNAc biosynthesis, Fru-6P => UDP-MurNAc [PATH:map00520 map01250 map01100]
    M00549 UDP-Glc biosynthesis, Glc => UDP-Glc [PATH:map00520 map01250 map01100]
    M01004 UDP-Galf biosynthesis, UDP-Glc => UDP-Galf [PATH:map00520 map00052 map01250 map01100]
    M00998 UDP-L-Ara biosynthesis, L-Ala => UDP-L-Ala [PATH:map00520 map01250 map01100]
    M00997 UDP-Xyl/L-Ara biosynthesis, UDP-Glc => UDP-Xyl => UDP-L-Ala [PATH:map00520 map01250 map01100]
    M00994 UDP-GlcA biosynthesis, myo-inositol => GlcA => UDP-GlcA [PATH:map00562 map00520 map00053 map00040 map01250 map01100]
    M00999 UDP-GlcA/GalA biosynthesis, UDP-Glc => UDP-GlcA => UDP-GalA [PATH:map00520 map00053 map01250 map01100]
    M00554 UDP-Gal biosynthesis, Gal => UDP-Gal [PATH:map00520 map00052 map01250 map01100]
    M01000 GDP-Man biosynthesis, Fru-6P => GDP-Man [PATH:map00520 map00051 map01250 map01100]
    M01015 GDP-Man biosynthesis, Man => GDP-Man [PATH:map00520 map00051 map01250 map01100]
    M01001 GDP-L-Fuc biosynthesis, L-Fuc => GDP-L-Fuc [PATH:map00520 map01250 map01100]
    M01036 UDP-GalNAcA biosynthesis, UDP-GlcNAc => UDP-GalNAcA [PATH:map00541 map01250 map01100]
    M01035 UDP-ManNAc3NAcA biosynthesis, UDP-GlcNAc => UDP-ManNAc3NAcA [PATH:map00541 map01250 map01100]
    M01005 UDP-XylNAc biosynthesis, UDP-GlcNAc => UDP-XylNAc [PATH:map00541 map01250 map01100]
    M00923 UDP-L-FucNAc biosynthesis, UDP-GlcNAc => UDP-L-FucNAc [PATH:map00541 map01250 map01100]
    M01007 CMP-Pse5Ac7Ac biosynthesis, UDP-GlcNAc => CMP-Pse5Ac7Ac [PATH:map00541 map01250 map01100]
    M01008 CMP-8eLeg5Ac7Ac biosynthesis, UDP-GlcNAc => CMP-8eLeg5Ac7Ac [PATH:map00541 map01250 map01100]
    M01009 UDP-QuiNAc biosynthesis, UDP-GlcNAc => UDP-QuiNAc [PATH:map00541 map01250 map01100]
    M01032 UDP-D-FucNAc biosynthesis, UDP-GlcNAc => UDP-D-FucNAc [PATH:map00541 map01250 map01100]
    M01033 UDP-yelosamine biosynthesis, UDP-GlcNAc => UDP-yelosamine [PATH:map00541 map01250 map01100]
    M01037 UDP-D-FucNAc4N biosynthesis, UDP-GlcNAc => UDP-D-FucNAc4N [PATH:map00541 map01250 map01100]
    M01010 UDP-BacNAc4NAc biosynthesis, UDP-GlcNAc => UDP-BacNAc4NAc [PATH:map00541 map01250 map01100]
    M01011 CMP-Leg5Ac7Ac biosynthesis, UDP-BacNAc4NAc => CMP-Leg5Ac7Ac [PATH:map00541 map01250 map01100]
    M01012 CMP-Leg5Ac7Ala biosynthesis, UDP-GlcNAc => CMP-Leg5Ac7Ala [PATH:map00541 map01250 map01100]
    M00954 CMP-KDN biosynthesis, Man-6P => CMP-KDN [PATH:map00541 map01250 map01100]
    M00063 CMP-KDO biosynthesis, ribulose-5P => CMP-KDO [PATH:map00541 map01250 map01100]
    M00922 CMP-Neu5Ac biosynthesis, bacteria, UDP-GlcNAc => CMP-Neu5Ac [PATH:map00541 map01250 map01100]
    M00955 CMP-Neu5Ac/Neu5Gc biosynthesis, animals, UDP-GlcNAc => CMP-Neu5Ac => CMP-Neu5Gc [PATH:map00541 map01250 map01100]
    M01014 UDP-ManNAcA biosynthesis, UDP-GlcNAc => UDP-ManNAcA [PATH:map00541 map01250 map01100]
    M01028 GDP-DDmanHep biosynthesis, sedoheptulose-7P => GDP-DDmanHep [PATH:map00541 map01250 map01100]
    M00064 ADP-LDmanHep biosynthesis, sedoheptulose-7P => ADP-LDmanHep [PATH:map00541 map01250 map01100]
    M01021 UDP-L-Rha biosynthesis, UDP-Glc => UDP-L-Rha [PATH:map00541 map01250 map01100]
    M00761 Und-P-alpha-L-Ara4N biosynthesis, UDP-Glc => UDP-L-Ara4FN => Und-P-alpha-L-Ara4N [PATH:map00541 map01250 map01100]
    M01029 CDP-Tyv biosynthesis, Glc-1P => CDP-Par => CDP-Tyv [PATH:map00541 map01250 map01100]
    M01030 CDP-Abe biosynthesis, Glc-1P => CDP-Abe [PATH:map00541 map01250 map01100]
    M01031 CDP-Asc biosynthesis, Glc-1P => CDP-Asc [PATH:map00541 map01250 map01100]
    M00793 dTDP-L-Rha biosynthesis, Glc-1P => dTDP-L-Rha [PATH:map00521 map00523 map00541 map01250 map01100 map01110]
    M01022 dTDP-6-deoxy-L-Tal biosynthesis, Glc-1P => dTDP-6-deoxy-L-Tal [PATH:map00541 map00523 map01250 map01100]
    M01023 dTDP-D-Fuc3NAc biosynthesis, Glc-1P => dTDP-D-Fuc3NAc [PATH:map00541 map00523 map01250 map01100]
    M01024 dTDP-Qui3NAc biosynthesis, Glc-1P => dTDP-Qui3NAc [PATH:map00541 map01250 map01100]
    M01025 dTDP-D-Fuc4NAc biosynthesis, Glc-1P => dTDP-D-Fuc4NAc [PATH:map00541 map01250 map01100]
    M01026 dTDP-Qui4NAc biosynthesis, Glc-1P => dTDP-Qui4NAc [PATH:map00541 map01250 map01100]
    M01027 dTDP-D-Fucf biosynthesis, Glc-1P => dTDP-D-Fucf [PATH:map00541 map00523 map01250 map01100]
    M01006 GDP-D-Rha4N biosynthesis, Fru-6P => GDP-D-Rha4N [PATH:map00520 map00541 map01250 map01100]
    M01034 GDP-D-Rha4NFormyl biosynthesis, GDP-Man => GDP-D-Rha4N => GDP-D-Rha4NFormyl [PATH:map00541 map01250 map01100]
    M01020 GDP-D-Rha4NAc biosynthesis, GDP-Man => GDP-D-Rha4N => GDP-D-Rha4NAc [PATH:map00541 map01250 map01100]
    M01016 GDP-L-Fuc biosynthesis, GDP-Man => GDP-L-Fuc [PATH:map00541 map00051 map01250 map01100]
    M01017 GDP-L-Col biosynthesis, GDP-Man => GDP-L-Col [PATH:map00541 map01250 map01100]
    M01018 GDP-D-Rha biosynthesis, GDP-Man => GDP-D-Rha [PATH:map00541 map00051 map01250 map01100]
    M01019 GDP-6-deoxy-Tal biosynthesis, GDP-Man => GDP-6-deoxy-Tal [PATH:map00541 map00051 map01250 map01100]
  Glycan biosynthesis
    M00055 N-glycan precursor biosynthesis [PATH:map00510 map01100]
    M00072 N-glycosylation by oligosaccharyltransferase [PATH:map00510 map00513 map01100]
    M00073 N-glycan precursor trimming [PATH:map00510 map01100]
    M00074 N-glycan biosynthesis, high-mannose type [PATH:map00510 map00513 map01100]
    M00075 N-glycan biosynthesis, complex type [PATH:map00510 map01100]
